Organism: Homo sapiens
Source: DisGeNet, disease

Members (5):
AANAT, BHLHE40, CRY1, NFIL3, RORC

Category: Sleep Disorders, Circadian Rhythm